A drug

Properties
- Formula: C5H11NO2
- Exact mass: 117.0790
- Mol weight: 117.15

Efficacy
- Supplement (this drug)

Name of this drug: Valine (USP)
KEGG drug D00039
Also called: L-Valine (JP18)

Classification
- Risk category of Japanese OTC drugs > Third-class OTC drugs > Inorganic and organic chemicals > L-Valine
- Drugs listed in the Japanese Pharmacopoeia > Chemicals

Comment
- Same as: C00183
- Product (mixture): D04958<JP>

Cross-references
- CAS: 72-18-4
- PubChem: 7847107
- PDB-CCD: VAL[PDBj]
- LigandBox: D00039
- NIKKAJI: J9.179K
